A compound

Properties:
* Formula: C13H16N4O6
* Exact mass: 324.1070
* Mol weight: 324.29

Name of this compound: Levofuraltadone
KEGG compound C19267
Also called: 5-(Morpholinomethyl)-3-[(5-nitrofurfurylidene)amino]-2- oxazolidinone

Comment:
* Same as: D04714

Cross-references:
* CAS: 3795-88-8
* PubChem: 124489939
* ChEBI: 82348
